Causal activity model. Organism: Homo sapiens.

1. protein-macromolecule adaptor activity, enabled by IRGM [direct assay: PMID 32753672]
   input: TFEB [PMID 32753672]; PPP3CB [PMID 32753672]
   part of: defense response to bacterium (part of positive regulation of lysosome organization) [PMID 32753672]
   directly positively regulates (+) step 4 (PPP3CB calmodulin-dependent protein phosphatase activity) [direct assay: PMID 32753672]
2. ligand-gated calcium channel activity, enabled by MCOLN1 [direct assay: PMID 29019983]
   occurs in: lysosomal membrane [PMID 25720963]
   part of: calcium ion export (part of positive regulation of lysosome organization) [PMID 25720963]
   directly positively regulates (+) step 3 (PPP3CB calmodulin binding) [direct assay: PMID 29019983]
3. calmodulin binding, enabled by PPP3CB [direct assay: PMID 2556704]
   occurs in: cytoplasm [PMID 19154138]
   part of: positive regulation of lysosome organization [PMID 25720963]
   directly positively regulates (+) step 4 (PPP3CB calmodulin-dependent protein phosphatase activity) [direct assay: PMID 2556704]
4. calmodulin-dependent protein phosphatase activity, enabled by PPP3CB [direct assay: PMID 25720963, PMID 32753672]
   input: TFEB [PMID 25720963, PMID 32753672]
   occurs in: cytoplasm [PMID 19154138]
   part of: positive regulation of protein localization to nucleus (part of positive regulation of lysosome organization) [PMID 25720963, PMID 32753672]
   removes input for (-) step 5 (YWHAZ phosphoserine residue binding) [direct assay: PMID 25720963, PMID 32753672]
5. phosphoserine residue binding, enabled by YWHAZ [direct assay: PMID 35662396]
   input: TFEB [PMID 35662396]
   occurs in: cytosol [PMID 35662396]
   part of: negative regulation of protein localization to nucleus (part of negative regulation of innate immune response) [PMID 35662396]
   directly positively regulates (+) step 6 (YWHAZ protein sequestering activity) [direct assay: PMID 35662396]
6. protein sequestering activity, enabled by YWHAZ [direct assay: PMID 35662396]
   input: TFEB [PMID 35662396]
   occurs in: cytosol [PMID 35662396]
   part of: negative regulation of protein localization to nucleus (part of negative regulation of innate immune response) [PMID 35662396]
   directly negatively regulates (-) step 7 (TFEB DNA-binding transcription factor activity) [direct assay: PMID 35662396]
7. DNA-binding transcription factor activity, enabled by TFEB [direct assay: PMID 32753672, PMID 35662396]
   occurs in: nucleus [PMID 32753672, PMID 35662396]
   part of: lysosome organization (part of antibacterial innate immune response) [PMID 32753672, PMID 35662396]

Gene products: IRGM, MCOLN1, PPP3CB, TFEB, YWHAZ

Model: Lysosome biogenesis by TFEB and regulation of nuclear translocation via dephosphorylation by PPP3CB and regulation by IRGM (Human)